Acetyl-CoA biosynthesis in Mycobacterium tuberculosis (strain CDC 1551 / Oshkosh)

Class: Metabolic intermediate biosynthesis

Sub-pathway: acetyl-CoA from acetate
Step 1 of 2: Acetate kinase, gene ackA (MT0422), UniProt P9WQH0, EC 2.7.2.1
  acetate + ATP = acetyl phosphate + ADP [RHEA:11352]
  Cofactors: Mg(2+), Mn(2+)
  Location: Cytoplasm
  Evidence for the pathway: by sequence model
Step 2 of 2: Phosphate acetyltransferase, gene pta (MT0421), UniProt P9WHP0, EC 2.3.1.8
  acetyl-CoA + phosphate = acetyl phosphate + CoA [RHEA:19521]
  Location: Cytoplasm
